MNXR180875: phospholipase A2 (18:1(9Z)/18:1(9Z))

Reaction: (9Z)-octadecenoate + 1-Acyl-sn-glycero-3-phosphoethanolamine (18:1(9Z)) = phosphatidylethanolamine (18:1(9Z)/18:1(9Z)) + H2O
Not balanced or not checked.

The same reaction in each source database:
- ModelSEED rxn35191 (phospholipase A2 (18:1(9Z)/18:1(9Z)); R_PLPSA21819Z1819Z): H2O + phosphatidylethanolamine (18:1(9Z)/18:1(9Z)) = H+ + 1-Acyl-sn-glycero-3-phosphoethanolamine (18:1(9Z)) + octadecenoate (18:1(9Z))
